Pathway figure: Calcium signaling pathway
Paper: Inferior Colliculus Transcriptome After Status Epilepticus in the Genetically Audiogenic Seizure-Prone Hamster GASH/Sal. Sandra M. Díaz-Rodríguez, et al. Front Neurosci. 2020;14:508. PMC7264424, F8
Automatic matches of the figure's words to Homo sapiens gene names (unchecked): MCU, PLN, ATP2A3, CP, STOM, HRC, GRIN2C, TRDN, BCR

Caption: Calcium signaling pathway. Grin2c encodes an NMDAR channel that is associated with a ROC channel, and Atp2a3 encodes a SERCA channel.
